Reaction: acetyl-CoA (MNXM1104266) + formate (MNXM39) = acetate (MNXM26) + formyl-CoA (MNXM738242)
Mass and charge balanced.

The same reaction in each source database:
- SABIO-RK: Acetyl-CoA + Formate = Acetate + Formyl-CoA

Names: succinyl-CoA:acetate CoA-transferase
EC numbers: 2.8.3.18 (succinyl-CoA:acetate CoA-transferase)
Source identifiers: SABIO-RK 14384
MetaNetX MNXR172262
